A KEGG ortholog group

The ortholog described above: metastasis-associated in colon cancer protein 1
KEGG ortholog K23702
Symbol: MACC1

Genes in model organisms:
  Homo sapiens (human): MACC1
  Rattus norvegicus (rat): Macc1
